iECO111_1330: Exchange
Organism: Escherichia coli O111:H- str. 11128
5 reactions and 6 genes.

1. O-acetyl-L-serine sulfhydrylase, EC 2.5.1.47
   O-Acetyl-L-serine + Thiosulfate -> Acetate + S-Sulfo-L-cysteine  (cytosol)
   Genes: cysM
   Rhea 30891, 30893; KEGG R03132; MetaNetX MNXR95415

2. Glutathione peridoxase, EC 1.11.1.9
   2 Reduced glutathione + Hydrogen peroxide -> Oxidized glutathione + 2 H2O  (cytosol)
   Genes: btuE
   Rhea 16833, 16836; KEGG R00274; MetaNetX MNXR100446

3. 2-hydroxyhepta-2,4-diene-1,7-dioate isomerase
   2-Hydroxyhepta-2-4-dienedioate <-> 2-Oxohept-3-ene-1,7-dioate  (cytosol)
   Genes: hpcE
   MetaNetX MNXR143163

4. Agmatine/putrescine antiporter (periplasm)
   Agmatine [periplasm] + Putrescine [cytosol] <-> Agmatine [cytosol] + Putrescine [periplasm]
   Genes: pheP
   MetaNetX MNXR95553

5. Diguanylate cyclase
   2 GTP -> Cyclic diguanosine monophosphate + 2 Diphosphate  (cytosol)
   Genes: lsrD or lsrC
   MetaNetX MNXR97353